Glycerophospholipid metabolism in Staphylococcus haemolyticus (strain JCSC1435)

Class: Membrane lipid metabolism

Member: Glycerol-3-phosphate dehydrogenase [NAD(P)+], gene gpsA (SH1437), UniProt Q4L6H9, EC 1.1.1.94
  dihydroxyacetone phosphate + NADH + H(+) => sn-glycerol 3-phosphate + NAD(+) [RHEA:11092]
  dihydroxyacetone phosphate + NADPH + H(+) => sn-glycerol 3-phosphate + NADP(+) [RHEA:11096]
  Location: Cytoplasm
  Function: Catalyzes the reduction of the glycolytic intermediate dihydroxyacetone phosphate (DHAP) to sn-glycerol 3-phosphate (G3P), the key precursor for phospholipid synthesis.
  Evidence for the pathway: by sequence model
Member: Heptaprenylglyceryl phosphate synthase, gene pcrB (SH1045), UniProt Q4L7M1, EC 2.5.1.n9
  sn-glycerol 1-phosphate + all-trans-heptaprenyl diphosphate = 3-heptaprenyl-sn-glycero-1-phosphate + diphosphate [RHEA:33495]
  Cofactors: Mg(2+)
  Function: Prenyltransferase that catalyzes in vivo the transfer of the heptaprenyl moiety of heptaprenyl pyrophosphate (HepPP; 35 carbon atoms) to the C3 hydroxyl of sn-glycerol-1-phosphate (G1P), producing heptaprenylglyceryl phosphate (HepGP). This reaction is an ether-bond-formation step in the biosynthesis of archaea-type G1P-based membrane lipids found in Bacillales.
  Evidence for the pathway: by sequence model
